RHEA:46080: (2E)-tetracosenoyl-CoA + NADH + H(+) = tetracosanoyl-CoA + NAD(+)

Participants:
- (2E)-tetracosenoyl-CoA [trans-2-tetracosenoyl-CoA(4−)]: CHEBI:74693; formula C45H76N7O17P3S, charge -4; SMILES CCCCCCCCCCCCCCCCCCCCC/C=C/C(=O)SCCNC(=O)CCNC(=O)[C@H](O)C(C)(C)COP(=O)([O-])OP(=O)([O-])OC[C@H]1O[C@@H](n2cnc3c(N)ncnc32)[C@H](O)[C@@H]1OP(=O)([O-])[O-]
- NADH [NADH(2−)]: CHEBI:57945; formula C21H27N7O14P2, charge -2; SMILES NC(=O)C1=CN([C@@H]2O[C@H](COP(=O)([O-])OP(=O)([O-])OC[C@H]3O[C@@H](n4cnc5c(N)ncnc54)[C@H](O)[C@@H]3O)[C@@H](O)[C@H]2O)C=CC1
- H(+) [hydron]: CHEBI:15378; formula H, charge 1; SMILES [H+]
- tetracosanoyl-CoA [tetracosanoyl-CoA(4−)]: CHEBI:65052; formula C45H78N7O17P3S, charge -4; SMILES CCCCCCCCCCCCCCCCCCCCCCCC(=O)SCCNC(=O)CCNC(=O)[C@H](O)C(C)(C)COP(=O)([O-])OP(=O)([O-])OC[C@H]1O[C@@H](n2cnc3c(N)ncnc32)[C@H](O)[C@@H]1OP(=O)([O-])[O-]
- NAD(+) [NAD(1−)]: CHEBI:57540; formula C21H26N7O14P2, charge -1; SMILES NC(=O)c1ccc[n+]([C@@H]2O[C@H](COP(=O)([O-])OP(=O)([O-])OC[C@H]3O[C@@H](n4cnc5c(N)ncnc54)[C@H](O)[C@@H]3O)[C@@H](O)[C@H]2O)c1
Reaction SMILES (left to right): CCCCCCCCCCCCCCCCCCCCC/C=C/C(=O)SCCNC(=O)CCNC(=O)[C@H](O)C(C)(C)COP(=O)([O-])OP(=O)([O-])OC[C@H]1O[C@@H](N2C=NC3=C2N=CN=C3N)[C@H](O)[C@@H]1OP(=O)([O-])[O-].NC(=O)C1=CN([C@@H]2O[C@H](COP(=O)([O-])OP(=O)([O-])OC[C@H]3O[C@@H](N4C=NC5=C4N=CN=C5N)[C@H](O)[C@@H]3O)[C@@H](O)[C@H]2O)C=CC1.[H+]>>CCCCCCCCCCCCCCCCCCCCCCCC(=O)SCCNC(=O)CCNC(=O)[C@H](O)C(C)(C)COP(=O)([O-])OP(=O)([O-])OC[C@H]1O[C@@H](N2C=NC3=C2N=CN=C3N)[C@H](O)[C@@H]1OP(=O)([O-])[O-].NC(=O)C1=CC=C[N+]([C@@H]2O[C@H](COP(=O)([O-])OP(=O)([O-])OC[C@H]3O[C@@H](N4C=NC5=C4N=CN=C5N)[C@H](O)[C@@H]3O)[C@@H](O)[C@H]2O)=C1
Status: approved, chemically balanced.
Gene Ontology function: GO:0050343 trans-2-enoyl-CoA reductase (NADH) activity
Specific form of: a 2,3-saturated acyl-CoA + NAD(+) = a (2E)-enoyl-CoA + NADH + H(+) (RHEA:18177)

Enzymes curated in Swiss-Prot (1 proteins, 1 organisms):
- Mycobacterium tuberculosis (strain ATCC 25618 / H37Rv): inhA, Enoyl-[acyl-carrier-protein] reductase [NADH] (P9WGR1; physiological direction left-to-right; experimental; PMID:7599116)

Literature: PMID:7599116
